ZSCAN20
Organism: Homo sapiens
Identifier: P17040
Protein name: Zinc finger and SCAN domain-containing protein 20

Regulation collected from pathway and interaction resources:
- TRIM28 (Transcription intermediary factor 1-beta) regulates transcription of ZSCAN20 [PAZAR; PMID 17542650]
- Binding partners, no direction known: SCAND1 [HINT, HPRD, SPIKE; PMID 33961781, 16189514]

Intercellular roles and location: intracellular